Organism: Homo sapiens
Specific function: Plays a role in the p160 coactivator signaling pathway that mediates transcriptional activation by nuclear receptors (By similarity). Plays a role in transcriptional activation of Wnt-responsive genes (By similarity).

## Gene Ontology
Biological process: zinc ion transport; transcription, DNA-dependent; nucleotide-excision repair
Cellular component: integral to membrane; cytoskeleton; nucleus
Molecular function: sequence-specific DNA binding transcription factor activity; cation transmembrane transporter activity; nucleotide binding

Protein: Zinc transporter 9 (gene SLC30A9, UniProt Q6PML9, HMDBP12043, locus 4p13); also called ZnT-9, Human embryonic lung protein, Solute carrier family 30 member 9, HuEL